Gstm1 (MGI:MGI:95860)
GO-CAM causal activity model. Organism: Mus musculus.

Annotated activities:
- Gstm1 has identical protein binding; input Gstm1 [PMID 2689439]
- Gstm1 acts causally upstream of or within cellular response to xenobiotic stimulus [PMID 8512323]
- Gstm1 has protein binding; input Gstm2 [PMID 2689439]
- Gstm1 has protein binding; input Iqub [PMID 19706271]